L-glutamate biosynthesis IV

Source: MetaCyc pathway diagram

Identifier: GLUGLNSYN-PWY

Processes:
1. 2-oxoglutarate + NADH + gln + H+ => 2 glu + NAD+
   catalysed by: YDL171C; GOGAT (needs or is activated by a flavin) (inhibited by asp, NAD+, glu, asn, oxaloacetate)
